L-idonate degradation

Organisms with evidence: Escherichia coli str. K-12 substr. MG1655, Homo sapiens
Source: MetaCyc

Reaction steps:
1. L-idonate + NAD(P)+ <=> 5-dehydro-D-gluconate + NAD(P)H + H+ (EC 1.1.1.264; 1.1.1.264-RXN)
   enzyme: L-idonate 5-dehydrogenase [Escherichia coli], encoded by idnD (b4267); located in cytosol
2. 5-dehydro-D-gluconate + NAD(P)H + H+ <=> D-gluconate + NAD(P)+ (EC 1.1.1.69; GLUCONATE-5-DEHYDROGENASE-RXN)
   enzyme: 5-keto-D-gluconate 5-reductase [Escherichia coli], encoded by idnO (b4266); located in cytosol
3. ATP + D-gluconate => H+ + D-gluconate 6-phosphate + ADP (EC 2.7.1.12; GLUCONOKIN-RXN)
   enzyme: gluconokinase [Homo sapiens], encoded by IDNK (Q5T6J7); cofactors: Mg2+
   enzyme: D-gluconate kinase [Escherichia coli], encoded by gntK (b3437), idnK (b4268); located in cytosol
   enzyme: gluconate kinase, gene not recorded

Genes (5): idnD, idnO, IDNK, gntK, idnK

Identifier: IDNCAT-PWY
Synonyms: L-idonic acid catabolism; L-idonate catabolism
Pathway class: Uronic Acid Degradation
Part of: ketogluconate metabolism
Linked pathways: D-gluconate 6-phosphate -> Entner-Doudoroff shunt
Expected taxonomic range: Bacteria
